Pathway figure: Inhalational anesthetics as neuroprotectants or chemical preconditioning agents in ischemic brain
Paper: Inhalational anesthetics as neuroprotectants or chemical preconditioning agents in ischemic brain. Hideto Kitano, et al. J Cereb Blood Flow Metab. ;27(6):1108-1128. PMC2266688, F1
Possible Homo sapiens genes, matched automatically to the figure's text: MAPK14, MAPK13, MAPK12, MAPK10, MAPK9, MAPK11, MAPK3, AKT1, NT5C2, AKT3, MAPK1, MAPK8, AKT2, BAX

Caption: As described in the text, neuroprotective (in blue) and preconditioning (in green) mechanisms currently being explored for inhalational anesthetics in ischemic brain injury are depicted within the neurovascular unit. Mechanisms under investigation for both neuroprotection and preconditioning (in red) are also shown. Inhalational anesthetics administered before (preconditioning) or during (neuroprotection) perioperative brain ischemia are thought to promote and stabilize peri-ischemic rCBF as well as reduce CMR, thus increasing cerebral energy stores in ischemic brain. Neuroprotective effects of inhalational anesthetics in ischemic brain could also occur through inhibition of ROS formation from mitochondrial, nuclear, or cytoplasmic sources; scavenging of free radicals; and inhibition of membrane degeneration and lipid peroxidation. In addition, inhalational anesthetics could modulate ischemic excitotoxicity through attenuation of ischemia-induced catecholamine release, potentiation of GABAergic neurotransmission, and inhibition of glutamergic neurotransmission. Antagonism of AMPA and NMDA receptors for glutamate can subsequently lead to attenuation of ischemia-induced increases in [Ca2+]i and decreases in glutamate-receptor-linked cyclic guanosine monophosphate production. Paradoxically, inhalational anesthetic-induced [Ca2+]i increases may be involved with preconditioning effects in ischemic brain. Such changes in [Ca2+]i can modulate calcium-dependent protective processes in ischemic brain involving calmodulin, CCPDKII, and the MAPK–ERK pathway. Inhalational anesthetics are thought to reduce or delay apoptosis through activation of Akt (protein kinase B), an antiapoptic factor downstream of the MAPK–ERK pathway, and through decreased expression of Bax, an apoptosis-inducing protein. Adenosine A1 receptor activation may also be involved with the preconditioning effects of inhalational anesthetics in ischemic brain. Furthermore, adenosine A1 receptor activation may possibly be a trigger for mitochondrial KATP channel opening and activation, which has been linked to the development of cerebral tolerance. It is speculated that KATP channel activation may alter ROS production, blunt intraischemic mitochondrial calcium accumulation, and improve postischemic mitochondrial energy production. Inducible nitric oxide synthase and the subsequent generation of NO may be important for inhalational anesthetic preconditioning in ischemic brain as well. Lastly, tolerance induced by inhalational anesthetic preconditioning may be mediated through p38 MAPK activation. Abbreviations: α-amino-3-hydroxyl-5-methyl-4-isoxazol propionic acid, AMPA; ATP-sensitive potassium channel, KATP channel; calcium/calmodulin-dependent protein kinase II, CCPDK II; cerebral metabolic rate, CMR; cyclic guanosine monophosphate, cGMP; extraceullar signal-regulated kinase, ERK; γ-amino-butyric acid, GABA; inducible nitric oxide synthase, iNOS; intracellular calcium concentration, [Ca2+]i; mitogen-activated protein kinases, MAPK; nitric oxide, NO; N-methyl-D-aspartate, NMDA; reactive oxygen species, ROS; regional cerebral blood flow, rCBF.
